Pathway: iron-sulfur cluster biosynthesis
Organism: Edwardsiella ictaluri (strain 93-146)

Class: Cofactor biosynthesis

Member: Cysteine desulfurase IscS, gene iscS (NT01EI_3183), UniProt C5BEU5, EC 2.8.1.7
  (sulfur carrier)-H + L-cysteine = (sulfur carrier)-SH + L-alanine [RHEA:43892]
  Cofactors: pyridoxal 5'-phosphate
  Location: Cytoplasm
  Evidence for the pathway: by sequence model
